Gene Expression Networks Underlying Ovarian Development in Wild Largemouth Bass (Micropterus salmoides)
Gene Expression Networks Underlying Ovarian Development in Wild Largemouth Bass (Micropterus salmoides). Christopher J. Martyniuk, et al. PLoS One. 2013;8(3):e59093. PMC3604104, Figure 5

This pathway was significantly increased at early growth stages (red) and is decreased at ovulation and atresia (green). The abbreviations are provided in the supplementary abbreviation list ().

Candidate Homo sapiens genes, from OCR of the figure and alias matching: FN1, PDPK1, AKT1, GSK3B, CTNNB1
